Glycogen biosynthesis in Lacticaseibacillus casei (strain BL23) (Lactobacillus casei)

Class: Glycan biosynthesis

Member: Glycogen synthase, gene glgA (LCABL_22030), UniProt B3W9A1, EC 2.4.1.21
  [(1->4)-alpha-D-glucosyl](n) + ADP-alpha-D-glucose = [(1->4)-alpha-D-glucosyl](n+1) + ADP + H(+) [RHEA:18189]
  Function: Synthesizes alpha-1,4-glucan chains using ADP-glucose.
  Evidence for the pathway: by sequence model
Member: Glucose-1-phosphate adenylyltransferase, gene glgC (LCABL_22050), UniProt B3W9A3, EC 2.7.7.27
  alpha-D-glucose 1-phosphate + ATP + H(+) = ADP-alpha-D-glucose + diphosphate [RHEA:12120]
  Evidence for the pathway: by sequence model
